Cytidine
Gallus gallus, Comparative Toxicogenomics Database, MeSH D003562

Effects on cell and tissue processes:
- [Thiram affects pyrimidine nucleoside metabolic process] which results in decreased abundance of Cytidine, in Heart (PMID 36288636)
